Tonsil
Organism: Homo sapiens
Source: UniProt tissue, tissue

Members (45):
ALCAM, ATRN, CCL21, CEP85L, CHRNA10, CHST15, CLECL1P, CNR2, DDX42, DSG3, FANCD2, FCRLA, FCRLB, FDCSP, GPR15LG, GRHL1, GRHL3, HCK, HLX, HTR3A, IL1F10, IL1RAPL1, IL36B, IRAG2, KRBOX4, LST1, LY86, NLRC5, NLRP2B, PGAP6, PTP4A1, SCGB1D4, SERPINB11, SP100, SSX1, SSX2, TLR10, TLR9, TOP2A, TOP2B, ULBP1, ZBP1, ZBTB7A, ZFAT, ZNF385B